rnasel2 (ZFIN:ZDB-GENE-050208-420)
GO-CAM causal activity model. Organism: Danio rerio.

Annotated activities:
- rnasel2 has RNA binding [curator inference: PMID 17347156]
- rnasel2 has RNA nuclease activity [direct assay: PMID 16861230]
- rnasel2 acts causally upstream of or within defense response to Gram-negative bacterium [direct assay: PMID 21050179]
- rnasel2 acts causally upstream of or within defense response to Gram-positive bacterium [direct assay: PMID 21050179]
- rnasel2 acts causally upstream of or within angiogenesis [direct assay: PMID 16861230]